Pathway: GMP biosynthesis
Organism: Burkholderia vietnamiensis (strain G4 / LMG 22486) (Burkholderia cepacia (strain R1808))

Class: Purine metabolism

Sub-pathway: GMP from XMP (L-Gln route)
Step 1 of 1: GMP synthase [glutamine-hydrolyzing], gene guaA (Bcep1808_1895), UniProt A4JF45, EC 6.3.5.2
  XMP + L-glutamine + ATP + H2O = GMP + L-glutamate + AMP + diphosphate + 2 H(+) [RHEA:11680]
  Function: Catalyzes the synthesis of GMP from XMP.
  Evidence for the pathway: by sequence model
